MNXR129821: carboxylesterase

Reaction: p-Nitrophenyl octanoate + H2O = 4-nitrophenol + octanoate
Not balanced or not checked.
EC numbers: 3.1.1; 3.1.1.1 (carboxylesterase); 3.1.1.2 (arylesterase); 3.1.1.74 (cutinase)

The same reaction in each source database:
- SABIO-RK 10548: H2O + p-Nitrophenyl octanoate = Octanoate + p-Nitrophenol
